GYPC: pathway-derived functional interactions
Reactome functional interaction network. Organism: Homo sapiens.

- GYPC is acted on by [expression control] SP1.